ArmH3, Flavin-dependent halogenase (MITE MITE0000519; uniprot A0A0U2JT80, genpept ALT31850.1)

Organism: Armillaria mellea (Honey mushroom) (Agaricus melleus)
Cofactors: FAD, NAD
Melleolide halogenation in Armillaria mellea. Associated MiBiG entry has been retired (BGC0001401)

Reaction 1: halogenation. Single chlorination of melleolide F as a representative scaffold for various melleloides.
  Cc1cc(O)cc(O)c1C(=O)O[C@@H]1C[C@]2(C)C3CC(C)(C)CC3C=C(CO)[C@]12O => Cc1c(Cl)c(O)cc(O)c1C(=O)O[C@@H]1C[C@]2(C)C3CC(C)(C)CC3C=C(CO)[C@]12O (Chlorinating melleolide F to 6'-chloromelleolide F)
  reaction SMARTS: [#6:1](-[#8:16])-[#6:2]1-[#6@:10]2(\[#8:29])-[#6@:11](/[#8:17]-[#6:25](=[#8:26])-[#6:24]3:[#6:19](:[#6:20]:[#6:21](-[#8:28]):[#6:22]:[#6:23]:3-[#8:27])-[#6:18])-[#6:12]-[#6@:9]-2(\[#6:13])-[#6:8]2-[#6:4](-[#6:5]-[#6@:6](/[#6:15])(\[#6:14])-[#6:7]-2)-[#6:3]=1>>[#6:1](-[#8:16])-[#6:2]1-[#6@:10]2(\[#8:29])-[#6@:11](/[#8:17]-[#6:25](=[#8:26])-[#6:24]3:[#6:19](:[#6:20](-[Cl]):[#6:21](-[#8:28]):[#6:22]:[#6:23]:3-[#8:27])-[#6:18])-[#6:12]-[#6@:9]-2(\[#6:13])-[#6:8]2-[#6:4](-[#6:5]-[#6@:6](/[#6:15])(\[#6:14])-[#6:7]-2)-[#6:3]=1
  Rhea 67160
  evidence: Heterologous expression, In vitro assay; doi:10.1128/AEM.03168-15
Reaction 2: halogenation. Single bromination of melleolide F as a representative scaffold for various melleloides.
  Cc1cc(O)cc(O)c1C(=O)O[C@@H]1C[C@]2(C)C3CC(C)(C)CC3C=C(CO)[C@]12O => Cc1c(Br)c(O)cc(O)c1C(=O)O[C@@H]1C[C@]2(C)C3CC(C)(C)CC3C=C(CO)[C@]12O (Brominating melleolide F to 6'-bromomelleolide F)
  reaction SMARTS: [#6:1](-[#8:16])-[#6:2]1-[#6@:10]2(\[#8:29])-[#6@:11](/[#8:17]-[#6:25](=[#8:26])-[#6:24]3:[#6:19](:[#6:20]:[#6:21](-[#8:28]):[#6:22]:[#6:23]:3-[#8:27])-[#6:18])-[#6:12]-[#6@:9]-2(\[#6:13])-[#6:8]2-[#6:4](-[#6:5]-[#6@:6](/[#6:15])(\[#6:14])-[#6:7]-2)-[#6:3]=1>>[#6:1](-[#8:16])-[#6:2]1-[#6@:10]2(\[#8:29])-[#6@:11](/[#8:17]-[#6:25](=[#8:26])-[#6:24]3:[#6:19](:[#6:20](-Br):[#6:21](-[#8:28]):[#6:22]:[#6:23]:3-[#8:27])-[#6:18])-[#6:12]-[#6@:9]-2(\[#6:13])-[#6:8]2-[#6:4](-[#6:5]-[#6@:6](/[#6:15])(\[#6:14])-[#6:7]-2)-[#6:3]=1
  evidence: Heterologous expression, In vitro assay; doi:10.1128/AEM.03168-15

References: doi:10.1128/AEM.03168-15